IMA4 (SGD:S000003757)
Organism: Saccharomyces cerevisiae S288C
Type: Gene Ontology causal activity model

Annotated activities:
- IMA4 acts in disaccharide catabolic process [PMID 20562106]
- IMA4 has oligo-1,6-glucosidase activity [PMID 20562106]
Other statements:
- IMA4 has no recorded location [GO_REF:0000015]